HMGN4: pathway-derived functional interactions
Reactome functional interaction network. Organism: Homo sapiens.

- HMGN4 is acted on by [expression control] FOXA2.